B4GALT5: pathway-derived functional interactions
Reactome functional interaction network. Organism: Homo sapiens.

B4GALT5 acts on [catalysis] ACAN, FMOD, KERA, LUM, MUC1, MUC12, MUC13, MUC15, MUC16, MUC17, MUC19, MUC2, MUC20, MUC21, MUC3A, MUC3B, MUC4, MUC5AC, MUC5B, MUC6, MUC7, MUCL1, OGN, OMD, PRELP.
B4GALT5 is acted on by [expression control] TFAP2A, USF1, USF2.